# ROR1 (ROR family WNT receptor 1)

Organism: Homo sapiens
Source: iPTMnet

Substrates (phosphorylation sites) (1):
- ERBB3 (erb-b2 receptor tyrosine kinase 3): Y1307 (RLIMS-P); PMID 28114269
